MgtE (mgtE, PA0913)

Organism: Pseudomonas aeruginosa PAO1
Location: Cytoplasmic Membrane
General function: cation transport, magnesium ion transport
Specific function: cation transmembrane transporter activity, adenyl nucleotide binding, magnesium ion transmembrane transporter activity, magnesium ion binding

Gene Ontology
Component: membrane
Function: cation transmembrane transporter activity; adenyl nucleotide binding; magnesium ion transmembrane transporter activity; magnesium ion binding
Process: cation transport; magnesium ion transport